RHEA:77951: 9-hydroxy-octadecanoate + 1,2-di-(9Z-octadecenoyl)-sn-glycerol = 9-(9Z-octadecenoyloxy)-octadecanoate + 1-(9Z-octadecenoyl)-sn-glycerol

Left side:
- 9-hydroxy-octadecanoate [9-hydroxyoctadecanoate]: CHEBI:136286; formula C18H35O3, charge -1; SMILES CCCCCCCCCC(O)CCCCCCCC(=O)[O-]
- 1,2-di-(9Z-octadecenoyl)-sn-glycerol [1,2-dioleoyl-sn-glycerol]: CHEBI:52333; formula C39H72O5, charge 0; SMILES CCCCCCCC/C=C\CCCCCCCC(=O)OC[C@H](CO)OC(=O)CCCCCCC/C=C\CCCCCCCC
Right side:
- 9-(9Z-octadecenoyloxy)-octadecanoate [9-[(9Z)-octadecenoyloxy]octadecanoate]: CHEBI:136282; formula C36H67O4, charge -1; SMILES CCCCCCCC/C=C\CCCCCCCC(=O)OC(CCCCCCCCC)CCCCCCCC(=O)[O-]
- 1-(9Z-octadecenoyl)-sn-glycerol [1-oleoyl-sn-glycerol]: CHEBI:75757; formula C21H40O4, charge 0; SMILES CCCCCCCC/C=C\CCCCCCCC(=O)OC[C@@H](O)CO
Reaction SMILES (left to right): CCCCCCCCCC(O)CCCCCCCC(=O)[O-].CCCCCCCC/C=C\CCCCCCCC(=O)OC[C@H](CO)OC(=O)CCCCCCC/C=C\CCCCCCCC>>CCCCCCCC/C=C\CCCCCCCC(=O)OC(CCCCCCCCC)CCCCCCCC(=O)[O-].CCCCCCCC/C=C\CCCCCCCC(=O)OC[C@@H](O)CO
Status: approved, chemically balanced.
Specific form of: 9-hydroxy-octadecanoate + a 1,2-diacyl-sn-glycerol = 9-(acyloxy)-octadecanoate + a 1-acyl-sn-glycerol (RHEA:77991)

Literature: PMID:35676490
